Organism: Saccharomyces cerevisiae S288C
EC: 3.2.1.39
Location: Secreted, cell wall.
General function: Involved in endo-1,3(4)-beta-glucanase activity
Specific function: Involved in the dissoultion of the mother-daughter septum during cell separation

Metabolites
D-Glucose; water

Gene Ontology
Function: catalytic activity; hydrolase activity; hydrolase activity, acting on glycosyl bonds; hydrolase activity, hydrolyzing O-glycosyl compounds; endo-1,3(4)-beta-glucanase activity
Process: cell wall macromolecule catabolic process; metabolic process; catabolic process

References
PMID 12455695, PMID 8458852, PMID 14562106, PMID 9169873, PMID 9748433, PMID 17933563

Protein: Endo-1,3(4)-beta-glucanase 1 (DSE4, YNR067C, UniProt P53753); also called Endo-1,3-beta-glucanase 1, Endo-1,4-beta-glucanase 1, Daughter specific expression protein 4, Laminarinase-1